# The Phage Mu Spanin (Spanin7) Family (TC 1.M.7)

Transporter Classification Database family. Class 1: Channels/Pores; subclass 1.M: .

The Phage Mu Spanin (Spanin7) Family Spanins are components of spanin complexes that disrupts the host outer membrane and causes cell lysis during virus exit. The spanin complex conducts the final step in host lysis by disrupting the outer membrane after holin and endolysin action have permeabilized the inner membrane and degraded the host peptidoglycan. The phage Mu spanins were characterized by Chamblee et al. 2022.